UMP biosynthesis via salvage pathway in Xanthomonas citri pv. citri (strain 306)

Class: Pyrimidine metabolism

Sub-pathway: UMP from uracil
Step 1 of 1: Uracil phosphoribosyltransferase, gene upp (XAC2521), UniProt P59001, EC 2.4.2.9
  UMP + diphosphate = 5-phospho-alpha-D-ribose 1-diphosphate + uracil [RHEA:13017]
  Cofactors: Mg(2+)
  Regulation: Allosterically activated by GTP.
  Function: Catalyzes the conversion of uracil and 5-phospho-alpha-D-ribose 1-diphosphate (PRPP) to UMP and diphosphate.
  Evidence for the pathway: by sequence model
